2-piperidone
Mus musculus, Comparative Toxicogenomics Database, MeSH C043384

Interactions in context:
- CYP2E1 protein results in increased abundance of 2-piperidone (PMID 23811823)
